EFEMP2: innate immunity interactions
Curated in InnateDB. Organism: Homo sapiens.

- EFEMP2 interacts with RHOXF2 (physical association). pull down, T cell, embryonic kidney cell line, PMID 16189514; affinity chromatography technology, PMID 16189514
- IL16 interacts with EFEMP2 (physical association). two hybrid, PMID 16189514